Organism: Bos taurus

Pathways
Cardiolipin Biosynthesis CL(18:2(9Z,12Z)/16:0/18:2(9Z,12Z)/22:5(7Z,10Z,13Z,16Z,19Z)) (SMP0079472); Cardiolipin Biosynthesis CL(18:2(9Z,12Z)/16:0/18:2(9Z,12Z)/22:6(4Z,7Z,10Z,13Z,16Z,19Z)) (SMP0079473); Cardiolipin Biosynthesis CL(18:2(9Z,12Z)/16:0/20:4(5Z,8Z,11Z,14Z)/16:0) (SMP0079474); Cardiolipin Biosynthesis CL(18:2(9Z,12Z)/16:0/20:4(5Z,8Z,11Z,14Z)/18:2(9Z,12Z)) (SMP0079475); Cardiolipin Biosynthesis CL(18:2(9Z,12Z)/16:0/20:4(5Z,8Z,11Z,14Z)/20:4(5Z,8Z,11Z,14Z)) (SMP0079476); Cardiolipin Biosynthesis CL(18:2(9Z,12Z)/16:0/22:5(4Z,7Z,10Z,13Z,16Z)/16:0) (SMP0079477); Cardiolipin Biosynthesis CL(18:2(9Z,12Z)/16:0/22:5(4Z,7Z,10Z,13Z,16Z)/18:2(9Z,12Z)) (SMP0079478); Cardiolipin Biosynthesis CL(18:2(9Z,12Z)/16:0/22:5(4Z,7Z,10Z,13Z,16Z)/22:5(4Z,7Z,10Z,13Z,16Z)) (SMP0079479); Cardiolipin Biosynthesis CL(18:2(9Z,12Z)/16:0/22:5(4Z,7Z,10Z,13Z,16Z)/22:5(7Z,10Z,13Z,16Z,19Z)) (SMP0079480); Cardiolipin Biosynthesis CL(18:2(9Z,12Z)/16:0/22:5(7Z,10Z,13Z,16Z,19Z)/16:0) (SMP0079481); Cardiolipin Biosynthesis CL(18:2(9Z,12Z)/16:0/22:5(7Z,10Z,13Z,16Z,19Z)/18:2(9Z,12Z)) (SMP0079482); Cardiolipin Biosynthesis CL(18:2(9Z,12Z)/16:0/22:5(7Z,10Z,13Z,16Z,19Z)/22:5(4Z,7Z,10Z,13Z,16Z)) (SMP0079483); Cardiolipin Biosynthesis CL(18:2(9Z,12Z)/16:0/22:5(7Z,10Z,13Z,16Z,19Z)/22:5(7Z,10Z,13Z,16Z,19Z)) (SMP0079484); Cardiolipin Biosynthesis CL(18:2(9Z,12Z)/16:0/22:6(4Z,7Z,10Z,13Z,16Z,19Z)/16:0) (SMP0079485); Cardiolipin Biosynthesis CL(18:2(9Z,12Z)/16:0/22:6(4Z,7Z,10Z,13Z,16Z,19Z)/18:2(9Z,12Z)) (SMP0079486); Cardiolipin Biosynthesis CL(18:2(9Z,12Z)/16:0/22:6(4Z,7Z,10Z,13Z,16Z,19Z)/22:6(4Z,7Z,10Z,13Z,16Z,19Z)) (SMP0079487); Cardiolipin Biosynthesis CL(18:2(9Z,12Z)/16:1(9Z)/18:2(9Z,12Z)/16:1(9Z)) (SMP0079488); Cardiolipin Biosynthesis CL(18:2(9Z,12Z)/16:1(9Z)/18:2(9Z,12Z)/18:1(11Z)) (SMP0079489); Cardiolipin Biosynthesis CL(18:2(9Z,12Z)/16:1(9Z)/18:2(9Z,12Z)/18:1(9Z)) (SMP0079490); Cardiolipin Biosynthesis CL(18:2(9Z,12Z)/16:1(9Z)/18:2(9Z,12Z)/18:2(9Z,12Z)) (SMP0079491); Cardiolipin Biosynthesis CL(18:2(9Z,12Z)/16:1(9Z)/18:2(9Z,12Z)/20:4(5Z,8Z,11Z,14Z)) (SMP0079492); Cardiolipin Biosynthesis CL(18:2(9Z,12Z)/16:1(9Z)/18:2(9Z,12Z)/22:5(4Z,7Z,10Z,13Z,16Z)) (SMP0079493); Cardiolipin Biosynthesis CL(18:2(9Z,12Z)/16:1(9Z)/18:2(9Z,12Z)/22:5(7Z,10Z,13Z,16Z,19Z)) (SMP0079494); Cardiolipin Biosynthesis CL(18:2(9Z,12Z)/16:1(9Z)/18:2(9Z,12Z)/22:6(4Z,7Z,10Z,13Z,16Z,19Z)) (SMP0079495); Cardiolipin Biosynthesis CL(18:2(9Z,12Z)/16:1(9Z)/20:4(5Z,8Z,11Z,14Z)/16:1(9Z)) (SMP0079496); Cardiolipin Biosynthesis CL(18:2(9Z,12Z)/16:1(9Z)/20:4(5Z,8Z,11Z,14Z)/18:2(9Z,12Z)) (SMP0079497); Cardiolipin Biosynthesis CL(18:2(9Z,12Z)/16:1(9Z)/20:4(5Z,8Z,11Z,14Z)/20:4(5Z,8Z,11Z,14Z)) (SMP0079498); Cardiolipin Biosynthesis CL(18:2(9Z,12Z)/16:1(9Z)/22:5(4Z,7Z,10Z,13Z,16Z)/16:1(9Z)) (SMP0079499); Cardiolipin Biosynthesis CL(18:2(9Z,12Z)/16:1(9Z)/22:5(4Z,7Z,10Z,13Z,16Z)/18:2(9Z,12Z)) (SMP0079500); Cardiolipin Biosynthesis CL(18:2(9Z,12Z)/16:1(9Z)/22:5(4Z,7Z,10Z,13Z,16Z)/22:5(4Z,7Z,10Z,13Z,16Z)) (SMP0079501); Cardiolipin Biosynthesis CL(18:2(9Z,12Z)/16:1(9Z)/22:5(4Z,7Z,10Z,13Z,16Z)/22:5(7Z,10Z,13Z,16Z,19Z)) (SMP0079502); Cardiolipin Biosynthesis CL(18:2(9Z,12Z)/16:1(9Z)/22:5(7Z,10Z,13Z,16Z,19Z)/16:1(9Z)) (SMP0079503); Cardiolipin Biosynthesis CL(18:2(9Z,12Z)/16:1(9Z)/22:5(7Z,10Z,13Z,16Z,19Z)/18:2(9Z,12Z)) (SMP0079504); Cardiolipin Biosynthesis CL(18:2(9Z,12Z)/16:1(9Z)/22:5(7Z,10Z,13Z,16Z,19Z)/22:5(4Z,7Z,10Z,13Z,16Z)) (SMP0079505); Cardiolipin Biosynthesis CL(18:2(9Z,12Z)/16:1(9Z)/22:5(7Z,10Z,13Z,16Z,19Z)/22:5(7Z,10Z,13Z,16Z,19Z)) (SMP0079506); Cardiolipin Biosynthesis CL(18:2(9Z,12Z)/16:1(9Z)/22:6(4Z,7Z,10Z,13Z,16Z,19Z)/16:1(9Z)) (SMP0079507); Cardiolipin Biosynthesis CL(18:2(9Z,12Z)/16:1(9Z)/22:6(4Z,7Z,10Z,13Z,16Z,19Z)/18:2(9Z,12Z)) (SMP0079508); Cardiolipin Biosynthesis CL(18:2(9Z,12Z)/16:1(9Z)/22:6(4Z,7Z,10Z,13Z,16Z,19Z)/22:6(4Z,7Z,10Z,13Z,16Z,19Z)) (SMP0079509); Cardiolipin Biosynthesis CL(18:2(9Z,12Z)/18:0/18:2(9Z,12Z)/16:1(9Z)) (SMP0079510); Cardiolipin Biosynthesis CL(18:2(9Z,12Z)/18:0/18:2(9Z,12Z)/18:0) (SMP0079511); Cardiolipin Biosynthesis CL(18:2(9Z,12Z)/18:0/18:2(9Z,12Z)/18:1(11Z)) (SMP0079512); Cardiolipin Biosynthesis CL(18:2(9Z,12Z)/18:0/18:2(9Z,12Z)/18:1(9Z)) (SMP0079513); Cardiolipin Biosynthesis CL(18:2(9Z,12Z)/18:0/18:2(9Z,12Z)/18:2(9Z,12Z)) (SMP0079514); Cardiolipin Biosynthesis CL(18:2(9Z,12Z)/18:0/18:2(9Z,12Z)/20:4(5Z,8Z,11Z,14Z)) (SMP0079515); Cardiolipin Biosynthesis CL(18:2(9Z,12Z)/18:0/18:2(9Z,12Z)/22:5(4Z,7Z,10Z,13Z,16Z)) (SMP0079516); Cardiolipin Biosynthesis CL(18:2(9Z,12Z)/18:0/18:2(9Z,12Z)/22:5(7Z,10Z,13Z,16Z,19Z)) (SMP0079517); Cardiolipin Biosynthesis CL(18:2(9Z,12Z)/18:0/18:2(9Z,12Z)/22:6(4Z,7Z,10Z,13Z,16Z,19Z)) (SMP0079518); Cardiolipin Biosynthesis CL(18:2(9Z,12Z)/18:0/20:4(5Z,8Z,11Z,14Z)/18:0) (SMP0079519); Cardiolipin Biosynthesis CL(18:2(9Z,12Z)/18:0/20:4(5Z,8Z,11Z,14Z)/18:2(9Z,12Z)) (SMP0079520); Cardiolipin Biosynthesis CL(18:2(9Z,12Z)/18:0/20:4(5Z,8Z,11Z,14Z)/20:4(5Z,8Z,11Z,14Z)) (SMP0079521); Cardiolipin Biosynthesis CL(18:2(9Z,12Z)/18:0/22:5(4Z,7Z,10Z,13Z,16Z)/18:0) (SMP0079522); Cardiolipin Biosynthesis CL(18:2(9Z,12Z)/18:0/22:5(4Z,7Z,10Z,13Z,16Z)/18:2(9Z,12Z)) (SMP0079523); Cardiolipin Biosynthesis CL(18:2(9Z,12Z)/18:0/22:5(4Z,7Z,10Z,13Z,16Z)/22:5(4Z,7Z,10Z,13Z,16Z)) (SMP0079524); Cardiolipin Biosynthesis CL(18:2(9Z,12Z)/18:0/22:5(4Z,7Z,10Z,13Z,16Z)/22:5(7Z,10Z,13Z,16Z,19Z)) (SMP0079525); Cardiolipin Biosynthesis CL(18:2(9Z,12Z)/18:0/22:5(7Z,10Z,13Z,16Z,19Z)/18:0) (SMP0079526); Cardiolipin Biosynthesis CL(18:2(9Z,12Z)/18:0/22:5(7Z,10Z,13Z,16Z,19Z)/18:2(9Z,12Z)) (SMP0079527); Cardiolipin Biosynthesis CL(18:2(9Z,12Z)/18:0/22:5(7Z,10Z,13Z,16Z,19Z)/22:5(4Z,7Z,10Z,13Z,16Z)) (SMP0079528); Cardiolipin Biosynthesis CL(18:2(9Z,12Z)/18:0/22:5(7Z,10Z,13Z,16Z,19Z)/22:5(7Z,10Z,13Z,16Z,19Z)) (SMP0079529); Cardiolipin Biosynthesis CL(18:2(9Z,12Z)/18:0/22:6(4Z,7Z,10Z,13Z,16Z,19Z)/18:0) (SMP0079530); Cardiolipin Biosynthesis CL(18:2(9Z,12Z)/18:0/22:6(4Z,7Z,10Z,13Z,16Z,19Z)/18:2(9Z,12Z)) (SMP0079531); Cardiolipin Biosynthesis CL(18:2(9Z,12Z)/18:0/22:6(4Z,7Z,10Z,13Z,16Z,19Z)/22:6(4Z,7Z,10Z,13Z,16Z,19Z)) (SMP0079532); Cardiolipin Biosynthesis CL(18:2(9Z,12Z)/18:1(11Z)/18:1(11Z)/16:0) (SMP0079533); Cardiolipin Biosynthesis CL(18:2(9Z,12Z)/18:1(11Z)/18:1(11Z)/16:1(9Z)) (SMP0079534); Cardiolipin Biosynthesis CL(18:2(9Z,12Z)/18:1(11Z)/18:1(9Z)/16:0) (SMP0079535); Cardiolipin Biosynthesis CL(18:2(9Z,12Z)/18:1(11Z)/18:1(9Z)/16:1(9Z)) (SMP0079536); Cardiolipin Biosynthesis CL(18:2(9Z,12Z)/18:1(11Z)/18:2(9Z,12Z)/18:1(11Z)) (SMP0079537); Cardiolipin Biosynthesis CL(18:2(9Z,12Z)/18:1(11Z)/18:2(9Z,12Z)/18:1(9Z)) (SMP0079538); Cardiolipin Biosynthesis CL(18:2(9Z,12Z)/18:1(11Z)/18:2(9Z,12Z)/18:2(9Z,12Z)) (SMP0079539); Cardiolipin Biosynthesis CL(18:2(9Z,12Z)/18:1(11Z)/18:2(9Z,12Z)/20:4(5Z,8Z,11Z,14Z)) (SMP0079540); Cardiolipin Biosynthesis CL(18:2(9Z,12Z)/18:1(11Z)/18:2(9Z,12Z)/22:5(4Z,7Z,10Z,13Z,16Z)) (SMP0079541); Cardiolipin Biosynthesis CL(18:2(9Z,12Z)/18:1(11Z)/18:2(9Z,12Z)/22:5(7Z,10Z,13Z,16Z,19Z)) (SMP0079542); Cardiolipin Biosynthesis CL(18:2(9Z,12Z)/18:1(11Z)/18:2(9Z,12Z)/22:6(4Z,7Z,10Z,13Z,16Z,19Z)) (SMP0079543); Cardiolipin Biosynthesis CL(18:2(9Z,12Z)/18:1(11Z)/20:4(5Z,8Z,11Z,14Z)/18:1(11Z)) (SMP0079544); Cardiolipin Biosynthesis CL(18:2(9Z,12Z)/18:1(11Z)/20:4(5Z,8Z,11Z,14Z)/18:1(9Z)) (SMP0079545); Cardiolipin Biosynthesis CL(18:2(9Z,12Z)/18:1(11Z)/20:4(5Z,8Z,11Z,14Z)/18:2(9Z,12Z)) (SMP0079546); Cardiolipin Biosynthesis CL(18:2(9Z,12Z)/18:1(11Z)/20:4(5Z,8Z,11Z,14Z)/20:4(5Z,8Z,11Z,14Z)) (SMP0079547); Cardiolipin Biosynthesis CL(18:2(9Z,12Z)/18:1(11Z)/22:5(4Z,7Z,10Z,13Z,16Z)/18:1(11Z)) (SMP0079548); Cardiolipin Biosynthesis CL(18:2(9Z,12Z)/18:1(11Z)/22:5(4Z,7Z,10Z,13Z,16Z)/18:1(9Z)) (SMP0079549); Cardiolipin Biosynthesis CL(18:2(9Z,12Z)/18:1(11Z)/22:5(4Z,7Z,10Z,13Z,16Z)/18:2(9Z,12Z)) (SMP0079550); Cardiolipin Biosynthesis CL(18:2(9Z,12Z)/18:1(11Z)/22:5(4Z,7Z,10Z,13Z,16Z)/22:5(4Z,7Z,10Z,13Z,16Z)) (SMP0079551); Cardiolipin Biosynthesis CL(18:2(9Z,12Z)/18:1(11Z)/22:5(4Z,7Z,10Z,13Z,16Z)/22:5(7Z,10Z,13Z,16Z,19Z)) (SMP0079552); Cardiolipin Biosynthesis CL(18:2(9Z,12Z)/18:1(11Z)/22:5(7Z,10Z,13Z,16Z,19Z)/18:1(11Z)) (SMP0079553); Cardiolipin Biosynthesis CL(18:2(9Z,12Z)/18:1(11Z)/22:5(7Z,10Z,13Z,16Z,19Z)/18:1(9Z)) (SMP0079554); Cardiolipin Biosynthesis CL(18:2(9Z,12Z)/18:1(11Z)/22:5(7Z,10Z,13Z,16Z,19Z)/18:2(9Z,12Z)) (SMP0079555); Cardiolipin Biosynthesis CL(18:2(9Z,12Z)/18:1(11Z)/22:5(7Z,10Z,13Z,16Z,19Z)/22:5(4Z,7Z,10Z,13Z,16Z)) (SMP0079556); Cardiolipin Biosynthesis CL(18:2(9Z,12Z)/18:1(11Z)/22:5(7Z,10Z,13Z,16Z,19Z)/22:5(7Z,10Z,13Z,16Z,19Z)) (SMP0079557); Cardiolipin Biosynthesis CL(18:2(9Z,12Z)/18:1(11Z)/22:6(4Z,7Z,10Z,13Z,16Z,19Z)/18:1(11Z)) (SMP0079558); Cardiolipin Biosynthesis CL(18:2(9Z,12Z)/18:1(11Z)/22:6(4Z,7Z,10Z,13Z,16Z,19Z)/18:1(9Z)) (SMP0079559); Cardiolipin Biosynthesis CL(18:2(9Z,12Z)/18:1(11Z)/22:6(4Z,7Z,10Z,13Z,16Z,19Z)/18:2(9Z,12Z)) (SMP0079560); Cardiolipin Biosynthesis CL(18:2(9Z,12Z)/18:1(11Z)/22:6(4Z,7Z,10Z,13Z,16Z,19Z)/22:6(4Z,7Z,10Z,13Z,16Z,19Z)) (SMP0079561); Cardiolipin Biosynthesis CL(18:2(9Z,12Z)/18:1(9Z)/18:1(11Z)/16:0) (SMP0079562); Cardiolipin Biosynthesis CL(18:2(9Z,12Z)/18:1(9Z)/18:1(11Z)/16:1(9Z)) (SMP0079563); Cardiolipin Biosynthesis CL(18:2(9Z,12Z)/18:1(9Z)/18:1(9Z)/16:0) (SMP0079564); Cardiolipin Biosynthesis CL(18:2(9Z,12Z)/18:1(9Z)/18:1(9Z)/16:1(9Z)) (SMP0079565); Cardiolipin Biosynthesis CL(18:2(9Z,12Z)/18:1(9Z)/18:2(9Z,12Z)/18:1(9Z)) (SMP0079566); Cardiolipin Biosynthesis CL(18:2(9Z,12Z)/18:1(9Z)/18:2(9Z,12Z)/18:2(9Z,12Z)) (SMP0079567); Cardiolipin Biosynthesis CL(18:2(9Z,12Z)/18:1(9Z)/18:2(9Z,12Z)/20:4(5Z,8Z,11Z,14Z)) (SMP0079568); Cardiolipin Biosynthesis CL(18:2(9Z,12Z)/18:1(9Z)/18:2(9Z,12Z)/22:5(4Z,7Z,10Z,13Z,16Z)) (SMP0079569); Cardiolipin Biosynthesis CL(18:2(9Z,12Z)/18:1(9Z)/18:2(9Z,12Z)/22:5(7Z,10Z,13Z,16Z,19Z)) (SMP0079570); Cardiolipin Biosynthesis CL(18:2(9Z,12Z)/18:1(9Z)/18:2(9Z,12Z)/22:6(4Z,7Z,10Z,13Z,16Z,19Z)) (SMP0079571); Cardiolipin Biosynthesis CL(18:2(9Z,12Z)/18:1(9Z)/20:4(5Z,8Z,11Z,14Z)/18:1(11Z)) (SMP0079572); Cardiolipin Biosynthesis CL(18:2(9Z,12Z)/18:1(9Z)/20:4(5Z,8Z,11Z,14Z)/18:1(9Z)) (SMP0079573); Cardiolipin Biosynthesis CL(18:2(9Z,12Z)/18:1(9Z)/20:4(5Z,8Z,11Z,14Z)/18:2(9Z,12Z)) (SMP0079574); Cardiolipin Biosynthesis CL(18:2(9Z,12Z)/18:1(9Z)/20:4(5Z,8Z,11Z,14Z)/20:4(5Z,8Z,11Z,14Z)) (SMP0079575); Cardiolipin Biosynthesis CL(18:2(9Z,12Z)/18:1(9Z)/22:5(4Z,7Z,10Z,13Z,16Z)/18:1(11Z)) (SMP0079576); Cardiolipin Biosynthesis CL(18:2(9Z,12Z)/18:1(9Z)/22:5(4Z,7Z,10Z,13Z,16Z)/18:1(9Z)) (SMP0079577); Cardiolipin Biosynthesis CL(18:2(9Z,12Z)/18:1(9Z)/22:5(4Z,7Z,10Z,13Z,16Z)/18:2(9Z,12Z)) (SMP0079578); Cardiolipin Biosynthesis CL(18:2(9Z,12Z)/18:1(9Z)/22:5(4Z,7Z,10Z,13Z,16Z)/22:5(4Z,7Z,10Z,13Z,16Z)) (SMP0079579); Cardiolipin Biosynthesis CL(18:2(9Z,12Z)/18:1(9Z)/22:5(4Z,7Z,10Z,13Z,16Z)/22:5(7Z,10Z,13Z,16Z,19Z)) (SMP0079580); Cardiolipin Biosynthesis CL(18:2(9Z,12Z)/18:1(9Z)/22:5(7Z,10Z,13Z,16Z,19Z)/18:1(11Z)) (SMP0079581); Cardiolipin Biosynthesis CL(18:2(9Z,12Z)/18:1(9Z)/22:5(7Z,10Z,13Z,16Z,19Z)/18:1(9Z)) (SMP0079582); Cardiolipin Biosynthesis CL(18:2(9Z,12Z)/18:1(9Z)/22:5(7Z,10Z,13Z,16Z,19Z)/18:2(9Z,12Z)) (SMP0079583); Cardiolipin Biosynthesis CL(18:2(9Z,12Z)/18:1(9Z)/22:5(7Z,10Z,13Z,16Z,19Z)/22:5(4Z,7Z,10Z,13Z,16Z)) (SMP0079584); Cardiolipin Biosynthesis CL(18:2(9Z,12Z)/18:1(9Z)/22:5(7Z,10Z,13Z,16Z,19Z)/22:5(7Z,10Z,13Z,16Z,19Z)) (SMP0079585); Cardiolipin Biosynthesis CL(18:2(9Z,12Z)/18:1(9Z)/22:6(4Z,7Z,10Z,13Z,16Z,19Z)/18:1(11Z)) (SMP0079586); Cardiolipin Biosynthesis CL(18:2(9Z,12Z)/18:1(9Z)/22:6(4Z,7Z,10Z,13Z,16Z,19Z)/18:1(9Z)) (SMP0079587); Cardiolipin Biosynthesis CL(18:2(9Z,12Z)/18:1(9Z)/22:6(4Z,7Z,10Z,13Z,16Z,19Z)/18:2(9Z,12Z)) (SMP0079588); Cardiolipin Biosynthesis CL(18:2(9Z,12Z)/18:1(9Z)/22:6(4Z,7Z,10Z,13Z,16Z,19Z)/22:6(4Z,7Z,10Z,13Z,16Z,19Z)) (SMP0079589); Cardiolipin Biosynthesis CL(18:2(9Z,12Z)/18:2(9Z,12Z)/18:1(11Z)/16:0) (SMP0079590); Cardiolipin Biosynthesis CL(18:2(9Z,12Z)/18:2(9Z,12Z)/18:1(11Z)/16:1(9Z)) (SMP0079591); Cardiolipin Biosynthesis CL(18:2(9Z,12Z)/18:2(9Z,12Z)/18:1(11Z)/18:1(11Z)) (SMP0079592); Cardiolipin Biosynthesis CL(18:2(9Z,12Z)/18:2(9Z,12Z)/18:1(11Z)/18:1(9Z)) (SMP0079593); Cardiolipin Biosynthesis CL(18:2(9Z,12Z)/18:2(9Z,12Z)/18:1(9Z)/16:0) (SMP0079594); Cardiolipin Biosynthesis CL(18:2(9Z,12Z)/18:2(9Z,12Z)/18:1(9Z)/16:1(9Z)) (SMP0079595); Cardiolipin Biosynthesis CL(18:2(9Z,12Z)/18:2(9Z,12Z)/18:1(9Z)/18:1(11Z)) (SMP0079596); Cardiolipin Biosynthesis CL(18:2(9Z,12Z)/18:2(9Z,12Z)/18:1(9Z)/18:1(9Z)) (SMP0079597); Cardiolipin Biosynthesis CL(18:2(9Z,12Z)/18:2(9Z,12Z)/18:2(9Z,12Z)/16:0) (SMP0079598); Cardiolipin Biosynthesis CL(18:2(9Z,12Z)/18:2(9Z,12Z)/18:2(9Z,12Z)/16:1(9Z)) (SMP0079599); Cardiolipin Biosynthesis CL(18:2(9Z,12Z)/18:2(9Z,12Z)/18:2(9Z,12Z)/18:1(11Z)) (SMP0079600); Cardiolipin Biosynthesis CL(18:2(9Z,12Z)/18:2(9Z,12Z)/18:2(9Z,12Z)/18:1(9Z)) (SMP0079601); Cardiolipin Biosynthesis CL(18:2(9Z,12Z)/18:2(9Z,12Z)/18:2(9Z,12Z)/18:2(9Z,12Z)) (SMP0079602); Cardiolipin Biosynthesis CL(18:2(9Z,12Z)/18:2(9Z,12Z)/18:2(9Z,12Z)/18:3(6Z,9Z,12Z)) (SMP0079603); Cardiolipin Biosynthesis CL(18:2(9Z,12Z)/18:2(9Z,12Z)/18:2(9Z,12Z)/18:3(9Z,12Z,15Z)) (SMP0079604); Cardiolipin Biosynthesis CL(18:2(9Z,12Z)/18:2(9Z,12Z)/18:2(9Z,12Z)/20:4(5Z,8Z,11Z,14Z)) (SMP0079605); Cardiolipin Biosynthesis CL(18:2(9Z,12Z)/18:2(9Z,12Z)/18:2(9Z,12Z)/22:5(4Z,7Z,10Z,13Z,16Z)) (SMP0079606); Cardiolipin Biosynthesis CL(18:2(9Z,12Z)/18:2(9Z,12Z)/18:2(9Z,12Z)/22:5(7Z,10Z,13Z,16Z,19Z)) (SMP0079607); Cardiolipin Biosynthesis CL(18:2(9Z,12Z)/18:2(9Z,12Z)/18:2(9Z,12Z)/22:6(4Z,7Z,10Z,13Z,16Z,19Z)) (SMP0079608); Cardiolipin Biosynthesis CL(18:2(9Z,12Z)/18:2(9Z,12Z)/20:4(5Z,8Z,11Z,14Z)/16:0) (SMP0079609); Cardiolipin Biosynthesis CL(18:2(9Z,12Z)/18:2(9Z,12Z)/20:4(5Z,8Z,11Z,14Z)/16:1(9Z)) (SMP0079610); Cardiolipin Biosynthesis CL(18:2(9Z,12Z)/18:2(9Z,12Z)/20:4(5Z,8Z,11Z,14Z)/18:0) (SMP0079611); Cardiolipin Biosynthesis CL(18:2(9Z,12Z)/18:2(9Z,12Z)/20:4(5Z,8Z,11Z,14Z)/18:1(11Z)) (SMP0079612); Cardiolipin Biosynthesis CL(18:2(9Z,12Z)/18:2(9Z,12Z)/20:4(5Z,8Z,11Z,14Z)/18:1(9Z)) (SMP0079613); Cardiolipin Biosynthesis CL(18:2(9Z,12Z)/18:2(9Z,12Z)/20:4(5Z,8Z,11Z,14Z)/18:2(9Z,12Z)) (SMP0079614); Cardiolipin Biosynthesis CL(18:2(9Z,12Z)/18:2(9Z,12Z)/20:4(5Z,8Z,11Z,14Z)/20:4(5Z,8Z,11Z,14Z)) (SMP0079615); Cardiolipin Biosynthesis CL(18:2(9Z,12Z)/18:2(9Z,12Z)/20:4(5Z,8Z,11Z,14Z)/22:5(4Z,7Z,10Z,13Z,16Z)) (SMP0079616); Cardiolipin Biosynthesis CL(18:2(9Z,12Z)/18:2(9Z,12Z)/20:4(5Z,8Z,11Z,14Z)/22:5(7Z,10Z,13Z,16Z,19Z)) (SMP0079617); Cardiolipin Biosynthesis CL(18:2(9Z,12Z)/18:2(9Z,12Z)/20:4(5Z,8Z,11Z,14Z)/22:6(4Z,7Z,10Z,13Z,16Z,19Z)) (SMP0079618); Cardiolipin Biosynthesis CL(18:2(9Z,12Z)/18:2(9Z,12Z)/20:4(8Z,11Z,14Z,17Z)/22:6(4Z,7Z,10Z,13Z,16Z,19Z)) (SMP0079619); Cardiolipin Biosynthesis CL(18:2(9Z,12Z)/18:2(9Z,12Z)/22:5(4Z,7Z,10Z,13Z,16Z)/16:0) (SMP0079620); Cardiolipin Biosynthesis CL(18:2(9Z,12Z)/18:2(9Z,12Z)/22:5(4Z,7Z,10Z,13Z,16Z)/16:1(9Z)) (SMP0079621); Cardiolipin Biosynthesis CL(18:2(9Z,12Z)/18:2(9Z,12Z)/22:5(4Z,7Z,10Z,13Z,16Z)/18:0) (SMP0079622); Cardiolipin Biosynthesis CL(18:2(9Z,12Z)/18:2(9Z,12Z)/22:5(4Z,7Z,10Z,13Z,16Z)/18:1(11Z)) (SMP0079623); Cardiolipin Biosynthesis CL(18:2(9Z,12Z)/18:2(9Z,12Z)/22:5(4Z,7Z,10Z,13Z,16Z)/18:1(9Z)) (SMP0079624); Cardiolipin Biosynthesis CL(18:2(9Z,12Z)/18:2(9Z,12Z)/22:5(4Z,7Z,10Z,13Z,16Z)/18:2(9Z,12Z)) (SMP0079625); Cardiolipin Biosynthesis CL(18:2(9Z,12Z)/18:2(9Z,12Z)/22:5(4Z,7Z,10Z,13Z,16Z)/20:4(5Z,8Z,11Z,14Z)) (SMP0079626); Cardiolipin Biosynthesis CL(18:2(9Z,12Z)/18:2(9Z,12Z)/22:5(4Z,7Z,10Z,13Z,16Z)/22:5(4Z,7Z,10Z,13Z,16Z)) (SMP0079627); Cardiolipin Biosynthesis CL(18:2(9Z,12Z)/18:2(9Z,12Z)/22:5(4Z,7Z,10Z,13Z,16Z)/22:5(7Z,10Z,13Z,16Z,19Z)) (SMP0079628); Cardiolipin Biosynthesis CL(18:2(9Z,12Z)/18:2(9Z,12Z)/22:5(4Z,7Z,10Z,13Z,16Z)/22:6(4Z,7Z,10Z,13Z,16Z,19Z)) (SMP0079629); Cardiolipin Biosynthesis CL(18:2(9Z,12Z)/18:2(9Z,12Z)/22:5(7Z,10Z,13Z,16Z,19Z)/16:0) (SMP0079630); Cardiolipin Biosynthesis CL(18:2(9Z,12Z)/18:2(9Z,12Z)/22:5(7Z,10Z,13Z,16Z,19Z)/16:1(9Z)) (SMP0079631); Cardiolipin Biosynthesis CL(18:2(9Z,12Z)/18:2(9Z,12Z)/22:5(7Z,10Z,13Z,16Z,19Z)/18:0) (SMP0079632); Cardiolipin Biosynthesis CL(18:2(9Z,12Z)/18:2(9Z,12Z)/22:5(7Z,10Z,13Z,16Z,19Z)/18:1(11Z)) (SMP0079633); Cardiolipin Biosynthesis CL(18:2(9Z,12Z)/18:2(9Z,12Z)/22:5(7Z,10Z,13Z,16Z,19Z)/18:1(9Z)) (SMP0079634); Cardiolipin Biosynthesis CL(18:2(9Z,12Z)/18:2(9Z,12Z)/22:5(7Z,10Z,13Z,16Z,19Z)/18:2(9Z,12Z)) (SMP0079635); Cardiolipin Biosynthesis CL(18:2(9Z,12Z)/18:2(9Z,12Z)/22:5(7Z,10Z,13Z,16Z,19Z)/20:4(5Z,8Z,11Z,14Z)) (SMP0079636); Cardiolipin Biosynthesis CL(18:2(9Z,12Z)/18:2(9Z,12Z)/22:5(7Z,10Z,13Z,16Z,19Z)/22:5(4Z,7Z,10Z,13Z,16Z)) (SMP0079637); Cardiolipin Biosynthesis CL(18:2(9Z,12Z)/18:2(9Z,12Z)/22:5(7Z,10Z,13Z,16Z,19Z)/22:5(7Z,10Z,13Z,16Z,19Z)) (SMP0079638); Cardiolipin Biosynthesis CL(18:2(9Z,12Z)/18:2(9Z,12Z)/22:5(7Z,10Z,13Z,16Z,19Z)/22:6(4Z,7Z,10Z,13Z,16Z,19Z)) (SMP0079639); Cardiolipin Biosynthesis CL(18:2(9Z,12Z)/18:2(9Z,12Z)/22:6(4Z,7Z,10Z,13Z,16Z,19Z)/16:0) (SMP0079640); Cardiolipin Biosynthesis CL(18:2(9Z,12Z)/18:2(9Z,12Z)/22:6(4Z,7Z,10Z,13Z,16Z,19Z)/16:1(9Z)) (SMP0079641); Cardiolipin Biosynthesis CL(18:2(9Z,12Z)/18:2(9Z,12Z)/22:6(4Z,7Z,10Z,13Z,16Z,19Z)/18:0) (SMP0079642); Cardiolipin Biosynthesis CL(18:2(9Z,12Z)/18:2(9Z,12Z)/22:6(4Z,7Z,10Z,13Z,16Z,19Z)/18:1(11Z)) (SMP0079643); Cardiolipin Biosynthesis CL(18:2(9Z,12Z)/18:2(9Z,12Z)/22:6(4Z,7Z,10Z,13Z,16Z,19Z)/18:1(9Z)) (SMP0079644); Cardiolipin Biosynthesis CL(18:2(9Z,12Z)/18:2(9Z,12Z)/22:6(4Z,7Z,10Z,13Z,16Z,19Z)/18:2(9Z,12Z)) (SMP0079645); Cardiolipin Biosynthesis CL(18:2(9Z,12Z)/18:2(9Z,12Z)/22:6(4Z,7Z,10Z,13Z,16Z,19Z)/20:4(5Z,8Z,11Z,14Z)) (SMP0079646); Cardiolipin Biosynthesis CL(18:2(9Z,12Z)/18:2(9Z,12Z)/22:6(4Z,7Z,10Z,13Z,16Z,19Z)/22:5(4Z,7Z,10Z,13Z,16Z)) (SMP0079647); Cardiolipin Biosynthesis CL(18:2(9Z,12Z)/18:2(9Z,12Z)/22:6(4Z,7Z,10Z,13Z,16Z,19Z)/22:5(7Z,10Z,13Z,16Z,19Z)) (SMP0079648); Cardiolipin Biosynthesis CL(18:2(9Z,12Z)/18:2(9Z,12Z)/22:6(4Z,7Z,10Z,13Z,16Z,19Z)/22:6(4Z,7Z,10Z,13Z,16Z,19Z)) (SMP0079649); Cardiolipin Biosynthesis CL(18:2(9Z,12Z)/20:4(5Z,8Z,11Z,14Z)/18:2(9Z,12Z)/20:4(5Z,8Z,11Z,14Z)) (SMP0079650); Cardiolipin Biosynthesis CL(18:2(9Z,12Z)/20:4(5Z,8Z,11Z,14Z)/18:2(9Z,12Z)/22:5(4Z,7Z,10Z,13Z,16Z)) (SMP0079651); Cardiolipin Biosynthesis CL(18:2(9Z,12Z)/20:4(5Z,8Z,11Z,14Z)/18:2(9Z,12Z)/22:5(7Z,10Z,13Z,16Z,19Z)) (SMP0079652); Cardiolipin Biosynthesis CL(18:2(9Z,12Z)/20:4(5Z,8Z,11Z,14Z)/18:2(9Z,12Z)/22:6(4Z,7Z,10Z,13Z,16Z,19Z)) (SMP0079653); Cardiolipin Biosynthesis CL(18:2(9Z,12Z)/20:4(5Z,8Z,11Z,14Z)/20:4(5Z,8Z,11Z,14Z)/16:0) (SMP0079654); Cardiolipin Biosynthesis CL(18:2(9Z,12Z)/20:4(5Z,8Z,11Z,14Z)/20:4(5Z,8Z,11Z,14Z)/16:1(9Z)) (SMP0079655); Cardiolipin Biosynthesis CL(18:2(9Z,12Z)/20:4(5Z,8Z,11Z,14Z)/20:4(5Z,8Z,11Z,14Z)/18:0) (SMP0079656); Cardiolipin Biosynthesis CL(18:2(9Z,12Z)/20:4(5Z,8Z,11Z,14Z)/20:4(5Z,8Z,11Z,14Z)/18:1(11Z)) (SMP0079657); Cardiolipin Biosynthesis CL(18:2(9Z,12Z)/20:4(5Z,8Z,11Z,14Z)/20:4(5Z,8Z,11Z,14Z)/18:1(9Z)) (SMP0079658); Cardiolipin Biosynthesis CL(18:2(9Z,12Z)/20:4(5Z,8Z,11Z,14Z)/20:4(5Z,8Z,11Z,14Z)/18:2(9Z,12Z)) (SMP0079659); Cardiolipin Biosynthesis CL(18:2(9Z,12Z)/20:4(5Z,8Z,11Z,14Z)/20:4(5Z,8Z,11Z,14Z)/20:4(5Z,8Z,11Z,14Z)) (SMP0079660); Cardiolipin Biosynthesis CL(18:2(9Z,12Z)/20:4(5Z,8Z,11Z,14Z)/20:4(5Z,8Z,11Z,14Z)/22:5(4Z,7Z,10Z,13Z,16Z)) (SMP0079661); Cardiolipin Biosynthesis CL(18:2(9Z,12Z)/20:4(5Z,8Z,11Z,14Z)/20:4(5Z,8Z,11Z,14Z)/22:5(7Z,10Z,13Z,16Z,19Z)) (SMP0079662); Cardiolipin Biosynthesis CL(18:2(9Z,12Z)/20:4(5Z,8Z,11Z,14Z)/20:4(5Z,8Z,11Z,14Z)/22:6(4Z,7Z,10Z,13Z,16Z,19Z)) (SMP0079663); Cardiolipin Biosynthesis CL(18:2(9Z,12Z)/20:4(5Z,8Z,11Z,14Z)/22:5(4Z,7Z,10Z,13Z,16Z)/18:2(9Z,12Z)) (SMP0079664); Cardiolipin Biosynthesis CL(18:2(9Z,12Z)/20:4(5Z,8Z,11Z,14Z)/22:5(4Z,7Z,10Z,13Z,16Z)/20:4(5Z,8Z,11Z,14Z)) (SMP0079665); Cardiolipin Biosynthesis CL(18:2(9Z,12Z)/20:4(5Z,8Z,11Z,14Z)/22:5(4Z,7Z,10Z,13Z,16Z)/22:5(4Z,7Z,10Z,13Z,16Z)) (SMP0079666); Cardiolipin Biosynthesis CL(18:2(9Z,12Z)/20:4(5Z,8Z,11Z,14Z)/22:5(4Z,7Z,10Z,13Z,16Z)/22:5(7Z,10Z,13Z,16Z,19Z)) (SMP0079667); Cardiolipin Biosynthesis CL(18:2(9Z,12Z)/20:4(5Z,8Z,11Z,14Z)/22:5(7Z,10Z,13Z,16Z,19Z)/18:2(9Z,12Z)) (SMP0079668); Cardiolipin Biosynthesis CL(18:2(9Z,12Z)/20:4(5Z,8Z,11Z,14Z)/22:5(7Z,10Z,13Z,16Z,19Z)/20:4(5Z,8Z,11Z,14Z)) (SMP0079669); Cardiolipin Biosynthesis CL(18:2(9Z,12Z)/20:4(5Z,8Z,11Z,14Z)/22:5(7Z,10Z,13Z,16Z,19Z)/22:5(4Z,7Z,10Z,13Z,16Z)) (SMP0079670); Cardiolipin Biosynthesis CL(18:2(9Z,12Z)/20:4(5Z,8Z,11Z,14Z)/22:5(7Z,10Z,13Z,16Z,19Z)/22:5(7Z,10Z,13Z,16Z,19Z)) (SMP0079671)

Protein: Phosphatidate cytidylyltransferase 2 (gene CDS2, UniProt A0JNC1, BMDBP00079) (part 11 of 16)